An enzyme

This enzyme is Transferred to 7.3.2.1.
EC 3.6.3.27
Class: Hydrolases > Acting on acid anhydrides > Acting on acid anhydrides to catalyse transmembrane movement of substances

Comment
  Transferred entry: phosphate-transporting ATPase. Now EC 7.3.2.1, ABC-type phosphate transporter

History
  EC 3.6.3.27 created 2000, deleted 2018
